GLI3: pathway-derived functional interactions
Reactome functional interaction network. Organism: Homo sapiens.

GLI3 acts on [catalysis, shared input] RPS27A, UBA52, UBB, UBC.
GLI3 acts on [expression control] FOXA2, PVR.
GLI3 is acted on by [activation, catalysis] GSK3B, PRKACA.
GLI3 is acted on by [activation, same complex, same reaction, shared input] SUFU.
GLI3 is acted on by [activation] ARRB2, DYNC2H1, DZIP1, EVC, EVC2, FBXW11, FUZ, HDAC1, HDAC2, IFT122, IFT172, IFT52, IFT57, IFT88, INTU, KIF3A, KIF7, MKS1, OFD1, RAB23, RBBP4, RBBP7, RPGRIP1L, SAP18, SAP30, SIN3A, SIN3B, TTC21B.
GLI3 is acted on by [catalysis, same complex, shared input] RBX1.
GLI3 is acted on by [catalysis] ADRM1, BTRC, CSNK1A1, CUL1, PRKACB, PRKACG, PRKAR1A, PRKAR2A, PRKAR2B, PSMA1, PSMA2, PSMA3, PSMA4, PSMA5, PSMA6, PSMA7, PSMB1, PSMB2, PSMB3, PSMB4, PSMB5, PSMB6, PSMB7, PSMC1, PSMC2, PSMC3, PSMC4, PSMC5, PSMC6, PSMD1, PSMD11, PSMD12, PSMD13, PSMD14, PSMD2, PSMD3, PSMD6, PSMD7, PSMD8, PTCH1, SEM1, SHH, SKP1, ULK3.
GLI3 is functionally linked, without direction, to [activation, catalysis, inhibition, same complex] SMO.
GLI3 is functionally linked, without direction, to [same complex, shared input] CDC73, CUL3, RUNX2, SPOP.